ModelSEED biochemistry: compounds

2,3-O-phytanyl-sn-glycero-1-phosphoethanolamine (cpd34482): formula C45H94NO6P, charge 0, mass 776.214; SMILES CC(C)CCC[C@@H](C)CCC[C@@H](C)CCC[C@@H](C)CCOC[C@@H](COP(=O)([O-])OCC[NH3+])OCC[C@H](C)CCC[C@H](C)CCC[C@H](C)CCCC(C)C; InChIKey YCISYUZWCSTBCY-FQWNWDHISA-N; synonyms 2,3-bis-O-phytanyl-sn-glycero-1-phosphoethanolamine; saturated archaetidylethanolamine; MetaCyc CPD-15258; reaction: H+ + 2,3-O-phytanyl-sn-glycero-1-phosphoserine => CO2 + 2,3-O-phytanyl-sn-glycero-1-phosphoethanolamine (rxn45998)
9-methyl-(4E,8E)-sphinga-4,8-dienine (cpd34483): formula C19H38NO2, charge 1, mass 312.515; SMILES CCCCCCCCC/C(C)=C/CC/C=C/[C@@H](O)[C@@H]([NH3+])CO; InChIKey QCUHPIBMMDIRKL-JWBJMZHVSA-O; synonyms 9-methyl-4E,8E-sphingadienine; MetaCyc CPD-17587
(4Z,8Z,12Z,16Z,20Z,24Z)-4,8,12,16,20,24-hexamethyl-28-oxononacosa-4,8,12,16,20,24-hexaenal (cpd34484): formula C35H56O2, charge 0, mass 508.826; SMILES CC(=O)CC/C=C(/C)CC/C=C(/C)CC/C=C(/C)CC/C=C(/C)CC/C=C(/C)CC/C=C(/C)CCC=O; InChIKey GYBKMNJQFMRDFF-XICDALQFSA-N; MetaCyc CPD-20490; reaction: O2 + cis-14-isoprene <=> (4Z,8Z,12Z,16Z,20Z)-4,8,12,16,20-pentamethyl-24-oxopentacosa-4,8,12,16,20-pentaenal + (4Z,8Z,12Z)-4,8,12-trimethyl-16-oxoheptadeca-4,8,12-trienal + (4Z,8Z,12Z,16Z,20Z,24Z)-4,8,12,16,20,24-hexamethyl-28-oxononacosa-4,8,12,16,20,24-hexaenal + (4Z,8Z,12Z,16Z)-4,8,12,16-tetramethyl-20-oxohenicosa-4,8,12,16-tetraenal (rxn43823)
huvastatin acid (cpd34485): formula C24H37O7, charge -1, mass 437.552; SMILES CCC(C)(C)C(=O)O[C@H]1C[C@@H](O)C=C2C=C[C@H](C)[C@H](CC[C@@H](O)C[C@@H](O)CC(=O)[O-])[C@H]21; InChIKey BKJBFYASJVBBPO-OHVHAHAYSA-M; MetaCyc CPD-16947; reaction: H2O + huvastatin lactone => H+ + huvastatin acid (rxn46483)
esculeoside A (cpd34486): formula C58H96NO29, charge 1, mass 1270.378; SMILES CC(=O)O[C@H]1C[C@H](CO[C@@H]2O[C@H](CO)[C@@H](O)[C@H](O)[C@H]2O)C[NH2+][C@@]12O[C@H]1CC3[C@@H]4CC[C@H]5C[C@@H](O[C@@H]6O[C@H](CO)[C@H](O[C@@H]7O[C@H](CO)[C@@H](O)[C@H](O[C@@H]8OC[C@@H](O)[C@H](O)[C@H]8O)[C@H]7O[C@@H]7O[C@H](CO)[C@@H](O)[C@H](O)[C@H]7O)[C@H](O)[C@H]6O)CC[C@]5(C)[C@H]4CC[C@]3(C)C1[C@@H]2C; InChIKey VSQBWNYALURFOT-VKDJZJACSA-O; MetaCyc CPD-18747
(E,E)-alpha-bilirubin (cpd34488): formula C33H34N4O6, charge -2, mass 582.655; SMILES C=CC1=C(C)/C(=C\c2[nH]c(Cc3[nH]c(/C=C4/NC(=O)C(C)=C4C=C)c(C)c3CCC(=O)[O-])c(CCC(=O)[O-])c2C)NC1=O; InChIKey BPYKTIZUTYGOLE-BMNRKXRESA-L; synonyms (E,E)-bilirubin-IX alpha; MetaCyc CPD-20930
(3R,4S,9R,11R)-29-(4-hydroxyphenyl)-3-methoxy-4-methylnonacosane-9,11-diol (cpd34489): formula C37H68O4, charge 0, mass 576.942; SMILES CC[C@@H](OC)[C@@H](C)CCCC[C@@H](O)C[C@H](O)CCCCCCCCCCCCCCCCCCc1ccc(O)cc1; InChIKey GDIGGEUWHKJEEK-OBSFXCBMSA-N; synonyms C37-phenolphthiocerol A; MetaCyc CPD-18658; reaction: S-Adenosyl-L-methionine + (3R,4S,9R,11R)-29-(4-hydroxyphenyl)-4-methylnonacosane-3,9,11-triol <=> S-Adenosyl-homocysteine + H+ + (3R,4S,9R,11R)-29-(4-hydroxyphenyl)-3-methoxy-4-methylnonacosane-9,11-diol (rxn45628)
isorhamnetin 3-O-(3"-O-p-coumaroyl)-glucoside (cpd34491): formula C31H27O14, charge -1, mass 624.554; SMILES COc1cc(-c2oc3cc([O-])cc(O)c3c(=O)c2O[C@@H]2O[C@H](CO)[C@@H](O)[C@H](OC(=O)/C=C/c3ccc(O)cc3)[C@H]2O)ccc1O; InChIKey CNKAKUZLQGNVQK-WILGQBCPSA-M; synonyms isorhamnetin 3-O-(3"-O-4-coumaroyl)-glucoside; MetaCyc CPD-14990; reaction: 4-Coumaroyl-CoA + isorhamnetin 3-O-glucoside <=> CoA + isorhamnetin 3-O-(3"-O-p-coumaroyl)-glucoside (rxn45289)
1-methoxy-2,4-dinitrobenzene (cpd34492): formula C7H6N2O5, charge 0, mass 198.135; SMILES COc1ccc([N+](=O)[O-])cc1[N+](=O)[O-]; InChIKey CVYZVNVPQRKDLW-UHFFFAOYSA-N; synonyms 2,4-Dinitro-1-methoxy-benzene; 2,4-Dinitrophenyl methyl ether; 2,4-Dinitrophenylmethyl ether; 2,4-Nitroanisole; 2,4-dinitroanisole; Dinitroanisole; alpha-dinitroanisole; MetaCyc CPD-17560; ChEBI 84559; reaction: H2O + 1-methoxy-2,4-dinitrobenzene <=> H+ + Methanol + 2,4-Dinitrophenol (rxn44896)
(3S)-dihydro-3-hydroxy-4,4-dimethyl-2(3H)-furanone (cpd34495): formula C6H10O3, charge 0, mass 130.143; SMILES CC1(C)COC(=O)[C@H]1O; InChIKey SERHXTVXHNVDKA-SCSAIBSYSA-N; synonyms (S)-pantolactone; (S)-pantoyl lactone; L-pantoyl lactone; MetaCyc CPD-15381
bactoprenol (cpd34497): formula C55H92O, charge 0, mass 769.331; SMILES CC(C)=CCC/C(C)=C/CC/C(C)=C/CC/C(C)=C/CC/C(C)=C/CC/C(C)=C/CC/C(C)=C/CC/C(C)=C/CC/C(C)=C/CC/C(C)=C/CCC(C)CCO; InChIKey BNAIICFZMLQZKW-CYAIWNQHSA-N; synonyms all-trans-bactoprenol; MetaCyc CPD-20925
methyl geranate (cpd34498): formula C11H18O2, charge 0, mass 182.262; SMILES COC(=O)/C=C(\C)CCC=C(C)C; InChIKey ACOBBFVLNKYODD-CSKARUKUSA-N; MetaCyc CPD-19248
2-aminocyclopentanedione (cpd34499): formula C5H7NO2, charge 0, mass 113.116; SMILES [NH3+][C-]1C(=O)CCC1=O; InChIKey IRVJZZYKHCIUSD-UHFFFAOYSA-N; synonyms AKOS006348081; SureCN5551230; MetaCyc CPD-16936
4-methylcyclohex-1,5-diene-1-carbonyl-CoA (cpd34500): formula C29H40N7O17P3S, charge -4, mass 883.653; SMILES CC1C=CC(C(=O)SCCNC(=O)CCNC(=O)[C@H](O)C(C)(C)COP(=O)([O-])OP(=O)([O-])OC[C@H]2O[C@@H](n3cnc4c(N)ncnc43)[C@H](O)[C@@H]2OP(=O)([O-])[O-])=CC1; InChIKey QRCLVXDEXGRETH-KYUGGUJGSA-J; MetaCyc CPD-14810; reaction: 2 H2O + 2 ATP + Donor-H2 + 4-methylbenzoyl-CoA <=> 2 ADP + 2 Phosphate + 2 H+ + Acceptor + 4-methylcyclohex-1,5-diene-1-carbonyl-CoA (rxn45119)
{[4-({1-[5-(4-methoxyphenyl)-1,3,4-oxadiazole-2-carbonyl]azetidin-3-yl}oxy)phenyl]methyl}(methyl)[(3-methyloxetan-3-yl)methyl]amine (cpd34501): formula C26H31N4O5, charge 1, mass 478.547; SMILES COc1ccc(-c2nnc(C(=O)N3CC(Oc4ccc(C[NH+](C)CC5(C)COC5)cc4)C3)o2)cc1; InChIKey QPXDFWVAPQNHHH-UHFFFAOYSA-O; MetaCyc CPD-20886; reaction: 2-[({[4-({1-[5-(4-methoxyphenyl)-1,3,4-oxadiazole-2-yl}oxy)phenyl]methyl}(methyl)amino)methyl]-2-methylpropane-1,3-diol => H2O + {[4-({1-[5-(4-methoxyphenyl)-1,3,4-oxadiazole-2-carbonyl]azetidin-3-yl}oxy)phenyl]methyl}(methyl)[(3-methyloxetan-3-yl)methyl]amine (rxn40869)
(2E)-dec-2-enoate (cpd34502): formula C10H17O2, charge -1, mass 169.243; SMILES CCCCCCC/C=C/C(=O)[O-]; InChIKey WXBXVVIUZANZAU-CMDGGOBGSA-M; synonyms (2E)-decenoate; MetaCyc CPD-21018
(9Z,12Z)-hexadeca-9,12-dienoate (cpd34503): formula C16H27O2, charge -1, mass 251.388; SMILES CCC/C=C\C/C=C\CCCCCCCC(=O)[O-]; InChIKey RVEKLXYYCHAMDF-UTOQUPLUSA-M; synonyms (9Z,12Z)-hexadecadienoate; 16:2-delta9,12; MetaCyc CPD-17476
clavaphyllene (cpd34504): formula C25H40, charge 0, mass 340.591; SMILES C=C1CC/C=C(\C)CC[C@@H]2[C@@H]1C[C@@]2(C)CC/C=C(\C)CCC=C(C)C; InChIKey KEWHXPJNBRKPIV-YCRSHSPUSA-N; MetaCyc CPD-18468
nabumetone (cpd34505): formula C15H16O2, charge 0, mass 228.29; SMILES COc1ccc2cc(CCC(C)=O)ccc2c1; InChIKey BLXXJMDCKKHMKV-UHFFFAOYSA-N; MetaCyc CPD-20533
3,6,7,3',4'-pentamethylquercetagetin (cpd34506): formula C20H19O8, charge -1, mass 388.373; SMILES COc1ccc(-c2oc3cc(OC)c(OC)c([O-])c3c(=O)c2OC)cc1OC; InChIKey RIGYMJVFEJNCKD-UHFFFAOYSA-M; MetaCyc CPD-14860; reaction: S-Adenosyl-L-methionine + 3,6,7,4'-tetramethylquercetagetin <=> S-Adenosyl-homocysteine + H+ + 3,6,7,3',4'-pentamethylquercetagetin (rxn44435)
5,7-dihydroxycoumarin (cpd34507): formula C9H6O4, charge 0, mass 178.144; SMILES O=c1ccc2c(O)cc(O)cc2o1; InChIKey KIQQFVJHWNCGAU-UHFFFAOYSA-N; MetaCyc CPD-19824
chlorophyll d' (cpd34508): formula C54H70MgN4O6, charge 0, mass 894.467; SMILES CCC1=C(C)C2=Cc3c(C=O)c(C)c4[n]3[Mg]35<-[N]2=C1C=c1c(C)c2c([n]13)=C(C1=[N]->5C(=C4)[C@@H](C)[C@@H]1CCC(=O)OC/C=C(\C)CCC[C@H](C)CCC[C@H](C)CCCC(C)C)C(C(=O)OC)C2=O; MetaCyc CPD-18896
7-oxo-24-xi(24')-dihydro-obtusifoliol (cpd34509): formula C30H50O2, charge 0, mass 442.724; SMILES CC(C)C(C)CC[C@@H](C)[C@H]1CC[C@@]2(C)C3=C(CC[C@]12C)[C@@]1(C)CC[C@H](O)[C@@H](C)[C@@H]1CC3=O; InChIKey QIMZYCNLKOQQPT-GJWBGVCKSA-N; MetaCyc CPD-19591
(5Z,11Z,14Z)-eicosatrienoate (cpd34510): formula C20H33O2, charge -1, mass 305.479; SMILES CCCCC/C=C\C/C=C\CCCC/C=C\CCCC(=O)[O-]; InChIKey PRHHYVQTPBEDFE-URZBRJKDSA-M; synonyms (5Z,11Z,14Z)-icosatrienoate; 5,11,14-icosatrienoic acid; sciadonate; MetaCyc CPD-17350
17(E)-cheilanthenediol (cpd34512): formula C25H44O2, charge 0, mass 376.621; SMILES C/C(=C\CO)CC[C@@H]1C(C)(O)CCC2[C@@]3(C)CCCC(C)(C)C3CC[C@]21C; InChIKey PDRNQNQJDMLWPU-DRHZDCPJSA-N; MetaCyc CPD-16977; reaction: H2O + all-E-geranylfarnesol => 17(E)-cheilanthenediol (rxn41619)
C34 beta-D-mannosyl phosphomycoketide (cpd34513): formula C40H80O9P, charge -1, mass 736.04; SMILES CCCCCCCCC[C@H](C)CCC[C@H](C)CCC[C@H](C)CCC[C@H](C)CCC[C@H](C)CCCOP(=O)([O-])O[C@H]1O[C@H](CO)[C@@H](O)[C@H](O)[C@@H]1O; InChIKey LXDJRQFFCIMYRI-WRJVRHADSA-M; synonyms beta-D-mannosyl C34-phosphomycoketide; MetaCyc CPD-18611
N-methyl-1-butanamine (cpd34515): formula C5H14N, charge 1, mass 88.172; SMILES CCCC[NH2+]C; InChIKey QCOGKXLOEWLIDC-UHFFFAOYSA-O; synonyms N-methylbutylamine; MetaCyc CPD-19539
aldehydo-L-oleandrose (cpd34517): formula C7H14O4, charge 0, mass 162.185; SMILES CO[C@@H](CC=O)[C@@H](O)[C@H](C)O; InChIKey GOYBREOSJSERKM-ACZMJKKPSA-N; synonyms oleandrose; MetaCyc CPD-15617, Oleandrose
3-O-beta-D-glucosyl-esculetin (cpd34518): formula C15H16O9, charge 0, mass 340.286; SMILES O=c1oc2cc(O)ccc2cc1O[C@@H]1O[C@H](CO)[C@@H](O)[C@H](O)[C@H]1O; InChIKey XLBKNDGYXFZZDS-ZHZXCYKASA-N; MetaCyc CPD-14455; reaction: UDP-glucose + Esculetin => UDP + H+ + 3-O-beta-D-glucosyl-esculetin (rxn44656)
hapalindole L (cpd34520): formula C21H23ClN2, charge 0, mass 338.879; SMILES [C-]#[N+][C@@H]1[C@H]2c3c[nH]c4cccc(c34)C(C)(C)[C@H]2C[C@@H](Cl)[C@@]1(C)C=C; InChIKey UGBGKUYYYCTXAK-GOQBWSAFSA-N; MetaCyc CPD-20807
N-acetylglycinate (cpd34522): formula C4H6NO3, charge -1, mass 116.096; SMILES CC(=O)NCC(=O)[O-]; InChIKey OKJIRPAQVSHGFK-UHFFFAOYSA-M; synonyms N-acetylglycine; acetylaminoacetate; MetaCyc CPD-19247
n-phenyltaurine (cpd34524): formula C8H10NO3S, charge -1, mass 200.232; SMILES O=S(=O)([O-])CCNc1ccccc1; InChIKey IAVHKMVGTPXJIC-UHFFFAOYSA-M; MetaCyc CPD0-2543
3,7,3',4'-tetra-O-methylquercetin (cpd34527): formula C19H18O7, charge 0, mass 358.347; SMILES COc1cc(O)c2c(=O)c(OC)c(-c3ccc(OC)c(OC)c3)oc2c1; InChIKey HHGPYJLEJGNWJA-UHFFFAOYSA-N; synonyms 3,3',4',7-O-tetramethylquercetin(1-); 3,3',4',7-tetramethylquercetin(1-); 3,7,3',4'-tetramethylquercetin; 3,7,3',4'-tetramethylquercetin(1-); 5-hydroxy-3,7,3',4'-tetramethoxyflavone; 5-hydroxy-3,7,3',4'-tetramethoxyflavone(1-); quercetin 3,3',4',7-tetramethyl ether(1-); MetaCyc CPD-14852; ChEBI 144096; reaction: S-Adenosyl-L-methionine + 3,7,4'-Tri-O-methylquercetin <=> S-Adenosyl-homocysteine + H+ + 3,7,3',4'-tetra-O-methylquercetin (rxn46961)
4-epilegionaminate (cpd34528): formula C13H21N2O8, charge -1, mass 333.317; SMILES CC(=O)N[C@H]([C@@H]1O[C@](O)(C(=O)[O-])C[C@@H](O)[C@H]1NC(C)=O)[C@@H](C)O; InChIKey ZJOSXOOPEBJBMC-DUNHYASQSA-M; synonyms 4-epilegionaminic acid; 5,7-diacetamido-3,5,7,9-tetradeoxy-D-glycero-D-talo-non-2-ulosonate; MetaCyc CPD-18455
Galf (cpd34529): synonyms a-dgal-HEX-1:4; alpha-D-Galf; MetaCyc A-DGAL-HEX-1:4
4H-1-benzopyran-4-one, 7,8-dihydroxy-2-(4-hydroxyphenyl)- (cpd34530): formula C15H9O5, charge -1, mass 270.241; SMILES O=c1cc(-c2ccc(O)cc2)oc2c(O)c([O-])ccc12; InChIKey HJCIUNMVLYBADX-UHFFFAOYSA-M; synonyms 7,8,4'-OH-flavone; 7,8,4'-hydroxyflavone; 7,8,4'-trihydroxyflavone; MetaCyc CPD-15480; reaction: S-Adenosyl-L-methionine + 4H-1-benzopyran-4-one, 7,8-dihydroxy-2-(4-hydroxyphenyl)- <=> S-Adenosyl-homocysteine + H+ + 4H-1-benzopyran-4-one, 7-hydroxy-2-(4-hydroxyphenyl)-8-methoxy- (rxn40646)
27-O-(3-methoxy-butanoyl)-octacosanoayl-lipid A (cpd34531): formula C109H204N2O27P2, charge -4, mass 2036.755; SMILES CCCCCCCCCCCCCCC[C@@H](O)CC(=O)N[C@H]1[C@@H](OP(=O)([O-])[O-])O[C@H](CO[C@@H]2O[C@H](CO)[C@@H](OP(=O)([O-])[O-])[C@H](OC(=O)C[C@H](O)CCCCCCCCCCC)[C@H]2NC(=O)C[C@@H](CCCCCCCCCCCCCCC)OC(=O)CCCCCCCCCCCCCCCCCCCCCCCCC[C@@H](C)OC(=O)CC(C)OC)[C@@H](O)[C@@H]1OC(=O)C[C@H](O)CCCCCCCCCCC; InChIKey PHNQHAKWYJRKRQ-YHBPJICNSA-J; synonyms Sinorhizobium meliloti lipid A structure A; MetaCyc CPD-18268
illudin B (cpd34535): formula C15H22O5, charge 0, mass 282.336; SMILES CC1(C)[C@H](O)C2=C(C(=O)[C@](C)(O)C3(CC3)[C@@]2(C)O)[C@@H]1O; InChIKey MVHBMSFOLKLQJQ-HYKPAMGXSA-N; MetaCyc CPD-20147